PCDHGA6 (Homo sapiens): relations recorded in Comparative Toxicogenomics Database
Gene-to-gene relations here were derived automatically, often by joining two papers through a shared chemical. They need not mean that one gene acts on the other.

PCDHGA6 is affected by CGP 52608 [PMID 28238834]; N(alpha)-methyl-L-tryptophan [PMID 31054353]; aflatoxin B1 [PMID 27153756]; amosite asbestos [PMID 29626692]; crocidolite asbestos [PMID 29626692]; doxorubicin [PMID 29803840]; valproic acid [PMID 29154799].
PCDHGA6 is in a complex with RORA.